Organism: Homo sapiens
General function: Involved in receptor activity
Domains: JmjC (PF02373)

Associated metabolites:
PS(16:0/16:0); PS(18:0/18:1(9Z)); PS(18:0/20:0); PS(18:0/20:4(8Z,11Z,14Z,17Z)); PS(18:0/22:5(7Z,10Z,13Z,16Z,19Z)); PS(18:0/22:6(4Z,7Z,10Z,13Z,16Z,19Z)); PS(14:0/14:0); PS(14:0/14:1(9Z)); PS(14:0/16:0); PS(14:0/16:1(9Z)); PS(14:0/18:0); PS(14:0/18:1(9Z)); PS(14:0/18:2(9Z,12Z)); PS(14:0/18:3(9Z,12Z,15Z)); PS(14:0/20:3(8Z,11Z,14Z)); PS(14:0/20:4(5Z,8Z,11Z,14Z)); PS(14:0/22:6(4Z,7Z,10Z,13Z,16Z,19Z)); PS(14:1(9Z)/14:0); PS(14:1(9Z)/14:1(9Z)); PS(14:1(9Z)/16:0); PS(14:1(9Z)/16:1(9Z)); PS(14:1(9Z)/18:0); PS(14:1(9Z)/18:1(9Z)); PS(14:1(9Z)/18:2(9Z,12Z)); PS(14:1(9Z)/18:3(9Z,12Z,15Z)); PS(14:1(9Z)/20:3(8Z,11Z,14Z)); PS(14:1(9Z)/20:4(5Z,8Z,11Z,14Z)); PS(14:1(9Z)/22:6(4Z,7Z,10Z,13Z,16Z,19Z)); PS(16:0/14:0); PS(16:0/14:1(9Z)); PS(16:0/16:1(9Z)); PS(16:0/18:0); PS(16:0/18:1(9Z)); PS(16:0/18:2(9Z,12Z)); PS(16:0/18:3(9Z,12Z,15Z)); PS(16:0/20:3(8Z,11Z,14Z)); PS(16:0/20:4(5Z,8Z,11Z,14Z)); PS(16:0/22:6(4Z,7Z,10Z,13Z,16Z,19Z)); PS(16:1(9Z)/14:0); PS(16:1(9Z)/14:1(9Z)); PS(16:1(9Z)/16:0); PS(16:1(9Z)/16:1(9Z)); PS(16:1(9Z)/18:0); PS(16:1(9Z)/18:1(9Z)); PS(16:1(9Z)/18:2(9Z,12Z)); PS(16:1(9Z)/18:3(9Z,12Z,15Z)); PS(16:1(9Z)/20:3(8Z,11Z,14Z)); PS(16:1(9Z)/20:4(5Z,8Z,11Z,14Z)); PS(16:1(9Z)/22:6(4Z,7Z,10Z,13Z,16Z,19Z)); PS(18:0/14:0); PS(18:0/14:1(9Z)); PS(18:0/16:0); PS(18:0/16:1(9Z)); PS(18:0/18:0); PS(18:0/18:2(9Z,12Z)); PS(18:0/18:3(9Z,12Z,15Z)); PS(18:0/20:3(8Z,11Z,14Z)); PS(18:0/20:4(5Z,8Z,11Z,14Z)); PS(18:1(9Z)/14:0); PS(18:1(9Z)/14:1(9Z)); PS(18:1(9Z)/16:0); PS(18:1(9Z)/16:1(9Z)); PS(18:1(9Z)/18:0); PS(18:1(9Z)/18:1(9Z)); PS(18:1(9Z)/18:2(9Z,12Z)); PS(18:1(9Z)/18:3(9Z,12Z,15Z)); PS(18:1(9Z)/20:3(8Z,11Z,14Z)); PS(18:1(9Z)/20:4(5Z,8Z,11Z,14Z)); PS(18:1(9Z)/22:6(4Z,7Z,10Z,13Z,16Z,19Z)); PS(18:2(9Z,12Z)/14:0); PS(18:2(9Z,12Z)/14:1(9Z)); PS(18:2(9Z,12Z)/16:0); PS(18:2(9Z,12Z)/16:1(9Z)); PS(18:2(9Z,12Z)/18:0); PS(18:2(9Z,12Z)/18:1(9Z)); PS(18:2(9Z,12Z)/18:2(9Z,12Z)); PS(18:2(9Z,12Z)/18:3(9Z,12Z,15Z)); PS(18:2(9Z,12Z)/20:3(8Z,11Z,14Z)); PS(18:2(9Z,12Z)/20:4(5Z,8Z,11Z,14Z)); PS(18:2(9Z,12Z)/22:6(4Z,7Z,10Z,13Z,16Z,19Z)); PS(18:3(9Z,12Z,15Z)/14:0); PS(18:3(9Z,12Z,15Z)/14:1(9Z)); PS(18:3(9Z,12Z,15Z)/16:0); PS(18:3(9Z,12Z,15Z)/16:1(9Z)); PS(18:3(9Z,12Z,15Z)/18:0); PS(18:3(9Z,12Z,15Z)/18:1(9Z)); PS(18:3(9Z,12Z,15Z)/18:2(9Z,12Z)); PS(18:3(9Z,12Z,15Z)/18:3(9Z,12Z,15Z)); PS(18:3(9Z,12Z,15Z)/20:3(8Z,11Z,14Z)); PS(18:3(9Z,12Z,15Z)/20:4(5Z,8Z,11Z,14Z)); PS(18:3(9Z,12Z,15Z)/22:6(4Z,7Z,10Z,13Z,16Z,19Z)); PS(20:3(8Z,11Z,14Z)/14:0); PS(20:3(8Z,11Z,14Z)/14:1(9Z)); PS(20:3(8Z,11Z,14Z)/16:0); PS(20:3(8Z,11Z,14Z)/16:1(9Z)); PS(20:3(8Z,11Z,14Z)/18:0); PS(20:3(8Z,11Z,14Z)/18:1(9Z)); PS(20:3(8Z,11Z,14Z)/18:2(9Z,12Z)); PS(20:3(8Z,11Z,14Z)/18:3(9Z,12Z,15Z)); PS(20:3(8Z,11Z,14Z)/20:3(8Z,11Z,14Z)); PS(20:3(8Z,11Z,14Z)/20:4(5Z,8Z,11Z,14Z)); PS(20:3(8Z,11Z,14Z)/22:6(4Z,7Z,10Z,13Z,16Z,19Z)); PS(20:4(5Z,8Z,11Z,14Z)/14:0); PS(20:4(5Z,8Z,11Z,14Z)/14:1(9Z)); PS(20:4(5Z,8Z,11Z,14Z)/16:0); PS(20:4(5Z,8Z,11Z,14Z)/16:1(9Z)); PS(20:4(5Z,8Z,11Z,14Z)/18:0); PS(20:4(5Z,8Z,11Z,14Z)/18:1(9Z)); PS(20:4(5Z,8Z,11Z,14Z)/18:2(9Z,12Z)); PS(20:4(5Z,8Z,11Z,14Z)/18:3(9Z,12Z,15Z)); PS(20:4(5Z,8Z,11Z,14Z)/20:3(8Z,11Z,14Z)); PS(20:4(5Z,8Z,11Z,14Z)/20:4(5Z,8Z,11Z,14Z)); PS(20:4(5Z,8Z,11Z,14Z)/22:6(4Z,7Z,10Z,13Z,16Z,19Z)); PS(22:6(4Z,7Z,10Z,13Z,16Z,19Z)/14:0); PS(22:6(4Z,7Z,10Z,13Z,16Z,19Z)/14:1(9Z)); PS(22:6(4Z,7Z,10Z,13Z,16Z,19Z)/16:0); PS(22:6(4Z,7Z,10Z,13Z,16Z,19Z)/16:1(9Z)); PS(22:6(4Z,7Z,10Z,13Z,16Z,19Z)/18:0); PS(22:6(4Z,7Z,10Z,13Z,16Z,19Z)/18:1(9Z)); PS(22:6(4Z,7Z,10Z,13Z,16Z,19Z)/18:2(9Z,12Z)); PS(22:6(4Z,7Z,10Z,13Z,16Z,19Z)/18:3(9Z,12Z,15Z)); PS(22:6(4Z,7Z,10Z,13Z,16Z,19Z)/20:3(8Z,11Z,14Z)); PS(22:6(4Z,7Z,10Z,13Z,16Z,19Z)/20:4(5Z,8Z,11Z,14Z)); PS(22:6(4Z,7Z,10Z,13Z,16Z,19Z)/22:6(4Z,7Z,10Z,13Z,16Z,19Z))

References:
PMID 18564434

Protein: Phosphatidylserine receptor transcript variant 2 (gene JMJD6, UniProt B2WTI4, HMDBP10989, locus 17q25)